# GSC (goosecoid homeobox)

Organism: Homo sapiens
Source: CollecTRI
Content: signed transcription factor to target gene interactions collected from curated and text-mined resources

Activated targets (1):
- FOXC2 (forkhead box C2): GEREDB; PMID 17537911

Repressed targets (3):
- EPHA7 (EPH receptor A7): SIGNOR; PMID 9417125
- EVX1 (even-skipped homeobox 1): SIGNOR; PMID 22178155
- GSC (goosecoid homeobox): ExTRI, GOA; PMID 10926781, 11714666, 16055724, 17133414, 19711456, 21295564, 9417125, 9428427

Targets with no sign in the literature, counted as activated by default (11):
- BMP4 (bone morphogenetic protein 4): ExTRI; PMID 10938274
- CDH5 (cadherin 5): ExTRI; PMID 23645533
- CHRD (chordin): GEREDB; PMID 10480362
- FOXH1 (forkhead box H1): ExTRI; PMID 17568773
- GSC2 (goosecoid homeobox 2): GEREDB, TRRUST; PMID 9441739
- GTF2I (general transcription factor IIi): ExTRI; PMID 16055724
- IGKC (immunoglobulin kappa constant): ExTRI; PMID 18336814
- INHBA (inhibin subunit beta A): ExTRI; PMID 8734495
- MIXL1 (Mix paired-like homeobox): ExTRI; PMID 17568773, 18336814
- PAX3 (paired box 3): ExTRI; PMID 11714666
- PROM1 (prominin 1): ExTRI; PMID 22945648
